mmu-miR-551b-3p
Mus musculus, miRTarBase

Content: experimentally tested microRNA to target interactions; genes are those of the organism named

Weak evidence from HITS-CLIP, PMID 21258322 (1):
Rasgrp2
